Significant molecular network of combination therapy related metabolites
A Metabolomics Profiling Study in Hand-Foot-and-Mouth Disease and Modulated Pathways of Clinical Intervention Using Liquid Chromatography/Quadrupole Time-of-Flight Mass Spectrometry. Cheng Lu, et al. Evid Based Complement Alternat Med. 2013;2013:647452. PMC3590494, F4

Significant molecular network of combination therapy related metabolites. Metabolites are represented as nodes, and the biological relationship between two nodes is represented as a line. Note that the colored symbols represent metabolites that occur in our data, while the transparent entries are molecules from the Ingenuity Knowledge Database. Red symbols represent up-regulated metabolites in HFMD patients after combination therapy; green symbols represent down-regulated metabolites in HFMD patients after combination therapy. Solid lines between molecules indicate direct physical relationship between molecules; dotted lines indicate indirect functional relationships. The yellow dashed area denotes the related pathway.

Automatic matches of the figure's words to Homo sapiens gene names (unchecked): SKI, NIN, PTER
